Pathway figure: Metabolism in differentiating embryonic stem cells
Paper: Stem cell metabolism in tissue development and aging. Ng Shyh-Chang, et al. Development. 2013 Jun 15;140(12):2535-2547. PMC3666381, Fig. 3

Caption: Metabolism in differentiating embryonic stem cells. (A) Glycolytic flux and lactate production drop rapidly upon embryonic stem cell differentiation. (B) Flux into the pentose phosphate pathway (PPP) decreases as a result. (C) O2 consumption increases sharply as the electron transport chain (ETC) again becomes coupled to ATP synthase to fulfill the needs of cell differentiation. (D) Glycolysis also becomes more coupled to the Krebs cycle, as pyruvate is transported more efficiently into mitochondria. (E) Increased ETC activity leads to increased reactive oxygen species (ROS) and eicosanoid signaling, which promote cell differentiation. Ac-CoA, acetyl coenzyme A; HK, hexokinase; F6P, fructose-6-phosphate; FBP, fructose-1,6-bisphosphate; G6P, glucose-6-phosphate; GAPDH, glyceraldehyde-3-phosphate dehydrogenase; LDHA, lactate dehydrogenase A; OAA, oxaloacetate; Ox Phos, oxidative phosphorylation; PDH, pyruvate dehydrogenase complex; PFK1, phosphofructokinase 1; TPI1, triosephosphate isomerase.
